Organism: Homo sapiens (Human)

Sub-pathway: UDP-alpha-D-glucuronate from UDP-alpha-D-glucose
Step 1 of 1: UDP-glucose 6-dehydrogenase, gene UGDH, UniProt O60701, EC 1.1.1.22
  UDP-alpha-D-glucose + 2 NAD(+) + H2O = UDP-alpha-D-glucuronate + 2 NADH + 3 H(+) [RHEA:23596] PMID:21502315, PMID:21961565, PMID:22123821, PMID:23106432, PMID:25478983, PMID:27966912, PMID:30420606, PMID:30457329, PMID:32001716
  Regulation: UDP-alpha-D-xylose (UDX) acts as a feedback inhibitor. It binds at the same site as the substrate, but functions as allosteric inhibitor by triggering a conformation change that disrupts the active hexameric ring structure and gives rise to an inactive, horseshoe-shaped hexamer.
  Function: Catalyzes the formation of UDP-alpha-D-glucuronate, a constituent of complex glycosaminoglycans (PubMed:21502315, PubMed:21961565, PubMed:22123821, PubMed:23106432, PubMed:25478983, PubMed:27966912, PubMed:30420606, PubMed:30457329). Required for the biosynthesis of chondroitin sulfate and heparan sulfate. Required for embryonic development via its role in the biosynthesis of glycosaminoglycans (By similarity). Required for proper brain and neuronal development (PubMed:32001716).
  Evidence for the pathway: experimental (PMID:21502315, PMID:21961565, PMID:22123821, PMID:23106432, PMID:25478983, PMID:27966912, PMID:30420606, PMID:30457329)

Pathway: UDP-alpha-D-glucuronate biosynthesis (nucleotide-sugar biosynthesis) in Homo sapiens (Human).
